Organism: Homo sapiens
Source: Surfaceome, functional category of intercellular communication
Parent category: transporter

Members (45):
1. CHRNA1, CHRNA10, CHRNA2, CHRNA3, CHRNA4, CHRNA5, CHRNA6, CHRNA7, CHRNA9, CHRNB1, CHRNB2, CHRNB3, CHRNB4, CHRND, CHRNE, CHRNG, GABRA1, GABRA2, GABRA3, GABRA4, GABRA5, GABRA6, GABRB1, GABRB2, GABRB3, GABRD, GABRE, GABRG1, GABRG2, GABRG3, GABRP, GABRQ, GABRR1, GABRR2, GABRR3, GLRA1, GLRA2, GLRA3, GLRB, HTR3A, HTR3B, HTR3C, HTR3D, HTR3E, ZACN

Category: cys loop